Organism: Staphylococcus saprophyticus subsp. saprophyticus (strain ATCC 15305 / DSM 20229 / NCIMB 8711 / NCTC 7292 / S-41)

Member: Glycerol-3-phosphate dehydrogenase [NAD(P)+], gene gpsA (SSP1272), UniProt Q49XS8, EC 1.1.1.94
  dihydroxyacetone phosphate + NADH + H(+) => sn-glycerol 3-phosphate + NAD(+) [RHEA:11092]
  dihydroxyacetone phosphate + NADPH + H(+) => sn-glycerol 3-phosphate + NADP(+) [RHEA:11096]
  Location: Cytoplasm
  Evidence for the pathway: by sequence model
Member: Heptaprenylglyceryl phosphate synthase, gene pcrB (SSP0885), UniProt Q49YV0, EC 2.5.1.n9
  sn-glycerol 1-phosphate + all-trans-heptaprenyl diphosphate = 3-heptaprenyl-sn-glycero-1-phosphate + diphosphate [RHEA:33495]
  Cofactors: Mg(2+)
  Evidence for the pathway: by sequence model

Pathway: glycerophospholipid metabolism (membrane lipid metabolism) in Staphylococcus saprophyticus subsp. saprophyticus (strain ATCC 15305 / DSM 20229 / NCIMB 8711 / NCTC 7292 / S-41).
